MNXR203312: 4-hydroxy-3-methoxy-5-polyprenylbenzoate decarboxylase

Reaction: a 4-hydroxy-3-methoxy-5-(all-trans-polyprenyl)benzoate (MNXM1088780) = a 2-methoxy-6-(all-trans-polyprenyl)phenol (MNXM1088965) + CO2 (MNXM13)
Not balanced or not checked.
Compounds:
- a 4-hydroxy-3-methoxy-5-(all-trans-polyprenyl)benzoate (MNXM1088780; rheaP:10931)
- a 2-methoxy-6-(all-trans-polyprenyl)phenol (MNXM1088965; rheaP:9551)
- CO2 (MNXM13; chebi:16526), CO2, charge 0, SMILES O=C=O
EC numbers: 4.1.1.130 (4-hydroxy-3-methoxy-5-polyprenylbenzoate decarboxylase)

The same reaction in each source database:
- Rhea 81179: a 4-hydroxy-3-methoxy-5-(all-trans-polyprenyl)benzoate + H(+) = a 2-methoxy-6-(all-trans-polyprenyl)phenol + CO2
